# Trp_leader regulon

Organism: Vibrio angustum S14
Source: RegPrecise 3
Regulator type: RNA regulatory element
Size: 7 genes in 1 operons
Method: comparative genomics reconstruction; positions are relative to the first gene's start codon

Regulated operons:
- aroF2-trpE-trpG-trpD-trpC-trpB-trpA. Element: CAATAATTGGTGGTG... at -174 (score 55.5). Genes: aroF2 (VAS14_18374): 2-keto-3-deoxy-D-arabino-heptulosonate-7-phosphate synthase I beta (EC 2.5.1.54); trpE (VAS14_18369): Anthranilate synthase, aminase component (EC 4.1.3.27); trpG (VAS14_18364): Anthranilate synthase, amidotransferase component (EC 4.1.3.27); trpD (VAS14_18359): Anthranilate phosphoribosyltransferase (EC 2.4.2.18); trpC (VAS14_18354): Indole-3-glycerol phosphate synthase (EC 4.1.1.48) / Phosphoribosylanthranilate isomerase (EC 5.3.1.24); trpB (VAS14_18349): Tryptophan synthase beta chain (EC 4.2.1.20); trpA (VAS14_18344): Tryptophan synthase alpha chain (EC 4.2.1.20).

Biological process: Tryptophan biosynthesis
Regulator family: RF00513
Regulog: Trp_leader - Vibrionales
